Pathway figure: Model showing the regulation of PPARA by metabolism and PAR bZip transcription factors
Paper: Proline- and acidic amino acid-rich basic leucine zipper proteins modulate peroxisome proliferator-activated receptor α (PPARα) activity. Frédéric Gachon, et al. Proc Natl Acad Sci U S A. 2011 Mar 22;108(12):4794-4799. PMC3064322, F5
Automatic matches of the figure's words to Homo sapiens gene names (unchecked): FASN, LPL, PPARA
Automatic matches of the figure's words to Mus musculus gene names (unchecked): Fasn, Lpl, Lp1, Ppara

Caption: Model showing the regulation of PPARα by metabolism and PAR bZip transcription factors. (Left) Under normal diet conditions, the expression of ACOTs are under the control of circadian PAR bZip transcription factors. These transcription factors thus control the release of free FA from acyl-CoA thioesters, and the free FAs stimulate PPARα activity. The activated PPARα then stimulates transcription of Acot and Lpl, and in a feed-forward loop reinforces its own expression and activity. (Right) Under a fat-free diet, all free FAs are derived from the de novo synthesis pathway. Under these conditions, PPARα activity is not dependent on PAR bZip transcription factors.
